Curated chemical-gene interactions, Comparative Toxicogenomics Database
Organism: Rattus norvegicus

The compound binds to protein:
- Ar (PMID 14565775)

Compound: 3-chlorophenol (MeSH C030682)
